One subsystem of Human-GEM, a genome-scale metabolic model of Homo sapiens: 36 reactions and 22 genes.

1. cytochrome P450 (pregnenolone), EC 1.14.14.19
   H+ + NADPH + O2 + pregnenolone → 17alpha-hydroxypregnenolone + H2O + NADP+  (endoplasmic reticulum)
   Genes: CYP17A1

2. cytochrome P450 (17alpha-hydroxypregnenolone to acetate), EC 1.14.14.32
   17alpha-hydroxypregnenolone + NADPH + O2 → acetate + dehydroepiandrosterone + H2O + NADP+  (endoplasmic reticulum)
   Genes: CYP17A1
   Evidence: PMID 7578007, 10049998

3. dehydroepiandrosterone:NAD+ oxidoreductase, EC 1.1.1.145
   dehydroepiandrosterone + NAD+ → 5-androstene-3,17-dione + H+ + NADH  (endoplasmic reticulum)
   Genes: HSD3B1 or HSD3B2

4. steroid Delta-isomerase (5-androstene-3,17-dione), EC 5.3.3.1
   5-androstene-3,17-dione → 4-androstene-3,17-dione  (endoplasmic reticulum)
   Genes: HSD3B1 or HSD3B2
   Evidence: PMID 2243100, 9536209

5. testosterone:NADP+ 17-oxidoreductase, EC 1.1.1.62, 1.1.1.64
   4-androstene-3,17-dione + H+ + NADPH → NADP+ + testosterone  (endoplasmic reticulum)
   Genes: HSD17B6 or HSD17B1 or HSD17B3 or HSD17B7 or HSD17B12 or AKR1C3 or HSD17B11
   Evidence: PMID 10049998

6. dihydrotestosterone:NADP+ delta4-oxidoreductase, EC 1.3.1.22
   H+ + NADPH + testosterone → 5-alpha-dihydrotestosterone + NADP+  (endoplasmic reticulum)
   Genes: SRD5A3 or SRD5A1 or SRD5A2
   Evidence: PMID 2339109, 1944596, 9208814, 17986282, 9536209

7. 3beta-hydroxy-Delta(5)-steroid dehydrogenase (5-alpha-dihydrotestosterone), EC 1.1.1.145
   5-alpha-dihydrotestosterone + H+ + NADH ⇌ NAD+ + 5alpha-androstane-3beta,17beta-diol  (endoplasmic reticulum)
   Genes: HSD3B1 or HSD3B2
   Evidence: PMID 11134149, 10487690

8. Steryl-Sulfatase, EC 3.1.6.2
   5-alpha-dihydrotestosterone + H+ + sulfate ⇌ 5alpha-dihydrotestosterone-sulfate + H2O  (endoplasmic reticulum)
   Genes: STS
   Evidence: PMID 11886493

9. 5alpha-androstane-3,17-dione:NADP+ delta4-oxidoreductase, EC 1.3.1.22
   4-androstene-3,17-dione + H+ + NADPH ⇌ 5alpha-androstane-3,17-dione + NADP+  (endoplasmic reticulum)
   Genes: SRD5A3 or SRD5A1 or SRD5A2

10. Androsterone:NAD+ oxidoreductase, EC 1.1.1.209, 1.1.1.213, 1.1.1.50
   5alpha-androstane-3,17-dione + H+ + NADH → androsterone + NAD+  (endoplasmic reticulum)
   Genes: AKR1C2 or AKR1C1 or AKR1C3 or AKR1C4

11. Steryl-Sulfatase, EC 3.1.6.2
   androsterone + H+ + sulfate ⇌ androsterone sulfate + H2O  (endoplasmic reticulum)
   Genes: STS
   Evidence: PMID 2969800

12. Androsterone:NADP+ oxidoreductase, EC 1.1.1.209, 1.1.1.213, 1.1.1.50
   5alpha-androstane-3,17-dione + H+ + NADPH → androsterone + NADP+  (endoplasmic reticulum)
   Genes: AKR1C2 or AKR1C1 or AKR1C3 or AKR1C4

13. steroid sulfatase (androsterone sulfate), EC 3.1.6.2
   androsterone sulfate + H2O ⇌ androsterone + H+ + sulfate  (cytosol)
   Genes: STS
   Evidence: PMID 2969800

14. steroid sulfatase (5-alpha-dihydrotestosterone), EC 3.1.6.2
   5-alpha-dihydrotestosterone + H+ + sulfate ⇌ 5alpha-dihydrotestosterone-sulfate + H2O  (cytosol)
   Genes: STS
   Evidence: PMID 11886493

15. 3Beta-Hydroxy-Delta5-Steroid Dehydrogenase, EC 1.1.1.145
   NAD+ + 5alpha-androstane-3beta,17beta-diol ⇌ 5-alpha-dihydrotestosterone + H+ + NADH  (mitochondria)
   Genes: HSD3B1 or HSD3B2
   Evidence: PMID 10487690, 11134149

16. Steryl-Sulfatase, EC 3.1.6.2
   5-alpha-dihydrotestosterone + H+ + sulfate ⇌ 5alpha-dihydrotestosterone-sulfate + H2O  (lysosome)
   Genes: STS
   Evidence: PMID 11886493

17. Steryl-Sulfatase, EC 3.1.6.2
   androsterone + H+ + sulfate ⇌ androsterone sulfate + H2O  (lysosome)
   Genes: STS
   Evidence: PMID 2969800

18. cytochrome P450 (pregnenolone), EC 1.14.14.19
   H+ + NADPH + O2 + pregnenolone → 17alpha-hydroxypregnenolone + H2O + NADP+  (cytosol)
   Genes: CYP17A1
   Evidence: PMID 10406467

19. cytochrome P450 (17alpha-hydroxypregnenolone to acetaldehyde), EC 1.14.14.32
   17alpha-hydroxypregnenolone + 2 H+ + 2 NADPH + O2 → acetaldehyde + dehydroepiandrosterone + 2 H2O + 2 NADP+  (cytosol)
   Genes: CYP17A1
   Evidence: PMID 10406467, 9536209

20. dehydroepiandrosterone:NAD+ oxidoreductase, EC 1.1.1.145
   dehydroepiandrosterone + NAD+ → 5-androstene-3,17-dione + H+ + NADH  (cytosol)
   Genes: HSD3B1 or HSD3B2

21. steroid Delta-isomerase (5-androstene-3,17-dione), EC 5.3.3.1
   5-androstene-3,17-dione → 4-androstene-3,17-dione  (cytosol)
   Genes: HSD3B1 or HSD3B2
   Evidence: PMID 2243100, 9536209

22. testosterone:NADP+ 17-oxidoreductase, EC 1.1.1.62, 1.1.1.64
   4-androstene-3,17-dione + H+ + NADPH → NADP+ + testosterone  (cytosol)
   Genes: HSD17B6 or HSD17B2 or HSD17B1 or HSD17B3 or HSD17B7 or AKR1C3 or HSD17B11 or HSD17B8
   Evidence: PMID 2197970, 8547185, 8075637, 9536209, 10049998

23. dihydrotestosterone:NADP+ delta4-oxidoreductase, EC 1.3.1.22
   H+ + NADPH + testosterone → 5-alpha-dihydrotestosterone + NADP+  (cytosol)
   Genes: SRD5A3 or SRD5A1 or SRD5A2
   Evidence: PMID 2339109, 1944596, 9208814, 17986282, 9536209

24. 3beta-Hydroxysteroid:NADP+ oxidoreductase, EC 1.1.1.50
   5-alpha-dihydrotestosterone + H+ + NADPH ⇌ 5alpha-androstane-3alpha,17beta-diol + NADP+  (cytosol)
   Genes: AKR1C4
   Evidence: PMID 11134149, 10487690

25. 3beta-hydroxy-Delta(5)-steroid dehydrogenase (5-alpha-dihydrotestosterone), EC 1.1.1.145
   5-alpha-dihydrotestosterone + H+ + NADH ⇌ NAD+ + 5alpha-androstane-3beta,17beta-diol  (cytosol)
   Genes: HSD3B1 or HSD3B2
   Evidence: PMID 11134149, 10487690

26. 5alpha-androstane-3,17-dione:NADP+ delta4-oxidoreductase, EC 1.3.1.3, 1.3.99.6
   4-androstene-3,17-dione + H+ + NADPH ⇌ 5alpha-androstane-3,17-dione + NADP+  (cytosol)
   Genes: AKR1D1

27. Androsterone:NAD+ oxidoreductase, EC 1.1.1.209, 1.1.1.213, 1.1.1.50
   5alpha-androstane-3,17-dione + H+ + NADH → androsterone + NAD+  (cytosol)
   Genes: AKR1C2 or AKR1C1 or AKR1C3 or AKR1C4

28. Androsterone:NADP+ oxidoreductase, EC 1.1.1.209, 1.1.1.213, 1.1.1.50
   5alpha-androstane-3,17-dione + H+ + NADPH → androsterone + NADP+  (cytosol)
   Genes: AKR1C2 or AKR1C1 or AKR1C3 or AKR1C4

29. 3'-phosphoadenylylsulfate:alcohol sulfotransferase, EC 2.8.2.4
   dehydroepiandrosterone + PAPS → dehydroepiandrosterone sulfate + H+ + PAP  (cytosol)
   Genes: SULT1E1
   Evidence: PMID 7589785, 10049998

30. cytochrome P450 (17alpha-hydroxypregnenolone to acetate), EC 1.14.14.32
   17alpha-hydroxypregnenolone + NADPH + O2 → acetate + dehydroepiandrosterone + H2O + NADP+  (cytosol)
   Genes: CYP17A1
   Evidence: PMID 7578007, 10049998

31. sulfotransferase (17alpha-hydroxypregnenolone), EC 2.8.2.2
   17alpha-hydroxypregnenolone + PAPS → 17alpha-hydroxypregnenolone sulfate + H+ + PAP  (cytosol)
   Genes: SULT2B1
   Evidence: PMID 1606923, 10049998

32. steroid sulfatase (17alpha-hydroxypregnenolone sulfate), EC 3.1.6.2
   17alpha-hydroxypregnenolone sulfate + H2O → 17alpha-hydroxypregnenolone + H+ + sulfate  (cytosol)
   Genes: STS
   Evidence: PMID 1606923, 10049998

33. 17alpha-Hydroxypregnenolone:NAD+ 3-oxidoreductase, EC 1.1.1.145
   17alpha-hydroxypregnenolone + NAD+ → H+ + NADH + pregn-5-ene-3,20-dione-17-ol  (cytosol)
   Genes: HSD3B1 or HSD3B2
   Evidence: PMID 2243100, 2770297, 1944309, 12832414

34. steroid Delta-isomerase (pregn-5-ene-3,20-dione-17-ol), EC 5.3.3.1
   pregn-5-ene-3,20-dione-17-ol → 17alpha-hydroxyprogesterone  (cytosol)
   Genes: HSD3B1 or HSD3B2
   Evidence: PMID 2243100

35. 3'-phosphoadenylyl-sulfate:pregnenolone sulfotransferase, EC 2.8.2.2
   PAPS + pregnenolone → H+ + PAP + pregnenolone sulfate  (cytosol)
   Genes: SULT2B1

36. Pregnenolone-sulfate sulfohydrolase, EC 3.1.6.2
   H2O + pregnenolone sulfate → H+ + pregnenolone + sulfate  (cytosol)
   Genes: STS
   Evidence: PMID 10049998, 1606923

Genes: CYP17A1, SULT2B1, STS, HSD3B1, HSD3B2, SULT1E1, HSD17B6, HSD17B2, HSD17B1, HSD17B3, HSD17B7, AKR1C3, HSD17B11, HSD17B8, HSD17B12, SRD5A3, SRD5A1, SRD5A2, AKR1C4, AKR1D1, AKR1C2, AKR1C1

Subsystem: Androgen metabolism